Relations of Homo sapiens 4-hydroxy-3-(2-hydroxy-3-oxo-1-phenylbutyl)-2H-chromen-2-one in Comparative Toxicogenomics Database, through Pathway Commons

4-hydroxy-3-(2-hydroxy-3-oxo-1-phenylbutyl)-2H-chromen-2-one is produced from warfarin.